A biosynthetic gene cluster
Organism: Aspergillus terreus (NCBI taxon 33178)
Biosynthetic class: PKS
Locus: JX971534.1
Annotation: completeness unknown, quality questionable.

Genes, in cluster order
AGC95328.1 (673 aa, - strand): putative phosphorylase
curS2 (AGC95321.1; 2083 aa, - strand): CurS2. predicted role: biosynthetic; domain order SAT - PKS_KS(Iterative-KS) - PKS_AT - PT - ACP - Thioesterase
curR (AGC95322.1; 728 aa, + strand): CurR
curE (AGC95323.1; 571 aa, - strand): CurE. predicted role: transport
curS1 (AGC95324.1; 2387 aa, + strand): CurS1. predicted role: biosynthetic; domain order PKS_KS(Iterative-KS) - PKS_AT - PKS_DH - PKS_ER - PKS_KR - PKS_PP
AGC95325.1 (223 aa, + strand): putative metal-dependent phosphohydrolase
AGC95326.1 (170 aa, + strand): hypothetical protein
AGC95327.1 (726 aa, + strand): putative glycosyl hydrolase

References: PMID 23335766, doi:10.1128/AEM.03334-12, doi:10.1021/np040139d, doi:10.1007/s10495-023-01811-x, doi:10.1128/aem.03334-12

This cluster makes dehydrocurvularin (MIBiG BGC0000045).

Compounds
dehydrocurvularin: C16H18O5, 290.1154 Da; SMILES CC1CCC\C=C\C(=O)C2=C(O)C=C(O)C=C2CC(=O)O1; bioactivity: Cytotoxicity; structure evidence: Other (heterologous expression) [doi:10.1128/AEM.03334-12]; NMR [doi:10.1128/AEM.03334-12]; database ids npatlas:NPA04907, pubchem:6438143, npatlas:NPA004907